Terpenoid compounds metabolism in Lactococcus lactis
Subsystem of Koduru2022 - Lactococcus lactis subsp. lactis IL1403 (BioModels MODEL2210190010), a genome-scale metabolic model of Lactococcus lactis. It holds 27 reactions and 25 genes.

- Chorismate <-> Isochorismate in the cytoplasm. isochorismate synthase (EC 5.4.99.6), encoded by COBRAProtein309.
- 2_Oxoglutarate + Isochorismate -> CO2 + succyca in the cytoplasm. 2-succinyl-6-hydroxy-2,4-cyclohexadiene 1-carboxylate synthase (EC 2.2.1.9), encoded by COBRAProtein2.
- succyca -> 2 Succinyl 6 hydroxy 2 4 cyclohexadiene 1 carboxylate + Pyruvate in the cytoplasm. 2-succinyl-6-hydroxy-2,4-cyclohexadiene-1-carboxylate synthase (EC 4.2.99.20), encoded by COBRAProtein3.
- 2 Succinyl 6 hydroxy 2 4 cyclohexadiene 1 carboxylate -> H2O + o_Succinylbenzoate in the cytoplasm. O succinylbenzoate CoA synthase (EC 4.2.1.113), encoded by COBRAProtein494.
- ATP + Coenzyme_A + o_Succinylbenzoate -> AMP + Diphosphate + O Succinylbenzoyl CoA in the cytoplasm. o succinylbenzoate CoA ligase (EC 6.2.1.26), encoded by COBRAProtein493.
- O Succinylbenzoyl CoA -> Coenzyme_A + 1 4 Dihydroxy 2 naphthoate in the cytoplasm. naphthoate synthase (EC 4.1.3.36), encoded by COBRAProtein378.
- Coenzyme_A + (R)-Mevalonate + 2 NAD+ -> 2 H + Hydroxymethylglutaryl_CoA + 2 Nicotinamide adenine dinucleotide reduced in the cytoplasm. (R)-Mevalonate:NAD+ oxidoreductase (CoA-acetylating) (EC 1.1.1.88), encoded by COBRAProtein301.
- Coenzyme_A + (R)-Mevalonate + 2 NADP+ <-> 2 H + Hydroxymethylglutaryl_CoA + 2 Nicotinamide adenine dinucleotide phosphate reduced in the cytoplasm. Hydroxymethylglutaryl CoA reductase (EC 1.1.1.34), encoded by COBRAProtein301.
- Coenzyme_A + H + Hydroxymethylglutaryl_CoA <-> Acetoacetyl_CoA + Acetyl_CoA + H2O in the cytoplasm. Hydroxymethylglutaryl CoA synthase (EC 4.1.3.5), encoded by COBRAProtein302.
- 2 Acetyl_CoA -> Acetoacetyl_CoA + Coenzyme_A in the cytoplasm. acetyl CoA C acetyltransferase (EC 2.3.1.9), encoded by COBRAProtein6.
- 1 4 Dihydroxy 2 naphthoate + all trans Heptaprenyl diphosphate + NAD+ -> 2-Demethylmenaquinone-7 + CO2 + Nicotinamide adenine dinucleotide reduced + Diphosphate in the cytoplasm. 1 4 dihydroxy 2 naphthoate octaprenyltransferase (EC 2.5.1.74), encoded by COBRAProtein183 or COBRAProtein182.
- 2-Demethylmenaquinone-7 + S Adenosyl L methionine -> S Adenosyl L homocysteine + H + Menaquinone_7 in the cytoplasm. S adenosylmethione2 demethylmenaquinone methyltransferase, encoded by COBRAProtein621.
- 1 4 Dihydroxy 2 naphthoate + NAD+ + all trans Octaprenyl diphosphate -> 2 Demethylmenaquinone 8 + CO2 + Nicotinamide adenine dinucleotide reduced + Diphosphate in the cytoplasm. 1 4 dihydroxy 2 naphthoate octaprenyltransferase (EC 2.5.1.74), encoded by COBRAProtein183 or COBRAProtein182.
- 2 Demethylmenaquinone 8 + S Adenosyl L methionine -> S Adenosyl L homocysteine + H + Menaquinone_8 in the cytoplasm. ubiquinone/menaquinone biosynthesis methyltransferase, encoded by COBRAProtein621.
- ATP + (R)-Mevalonate -> R 5 Phosphomevalonate + ADP + H in the cytoplasm. mevalonate kinase (EC 2.7.1.36), encoded by COBRAProtein356.
- R 5 Phosphomevalonate + ATP -> R 5 Diphosphomevalonate + ADP in the cytoplasm. phosphomevalonate kinase (EC 2.7.4.2), encoded by COBRAProtein430.
- R 5 Diphosphomevalonate + ATP -> ADP + CO2 + Isopentenyl_diphosphate + Phosphate in the cytoplasm. diphosphomevalonate decarboxylase (EC 4.1.1.33), encoded by COBRAProtein195.
- geranylgeranyl diphosphate synthase + 5 Isopentenyl_diphosphate -> all trans Octaprenyl diphosphate + 5 Diphosphate in the cytoplasm. geranylgeranyl diphosphate synthase (EC 2.5.1.90), encoded by COBRAProtein181 or COBRAProtein180 or COBRAProtein179.
- Dimethylallyl_diphosphate + Isopentenyl_diphosphate -> Geranyl_diphosphate + Diphosphate in the cytoplasm. dimethylallyltranstransferase (EC 2.5.1.1), encoded by COBRAProtein193 or COBRAProtein179.
- Geranyl_diphosphate + Isopentenyl_diphosphate -> Farnesyl_diphosphate + Diphosphate in the cytoplasm. geranyltranstransferase (EC 2.5.1.10), encoded by COBRAProtein193 or COBRAProtein179.
- Farnesyl_diphosphate + 4 Isopentenyl_diphosphate -> all trans Heptaprenyl diphosphate + 4 Diphosphate in the cytoplasm. prenyl transferase (EC 2.5.1.29), encoded by COBRAProtein181 or COBRAProtein180 or COBRAProtein179.
- Farnesyl_diphosphate + 8 Isopentenyl_diphosphate -> 8 Diphosphate + Undecaprenyl_diphosphate in the cytoplasm. Undecaprenyl diphosphate synthase (EC 2.5.1.31), encoded by COBRAProtein525 and COBRAProtein526.
- Farnesyl_diphosphate + Isopentenyl_diphosphate -> Diphosphate + Trans,trans,cis-Geranylgeranyl diphosphate in the cytoplasm. Farnesyl diphosphate Isopentenyl diphosphate farnesyl cistransferase (EC 2.5.1.1), encoded by COBRAProtein526.
- Isopentenyl_diphosphate <-> Dimethylallyl_diphosphate in the cytoplasm. isopentenyl diphosphate D isomerase (EC 5.3.3.2), encoded by COBRAProtein319.
- 1.5 O2 + Protoporphyrinogen_IX -> 3 H2O + Protoporphyrin in the cytoplasm. protoporphyrinogen oxidase (aerobic) (EC 1.3.3.4), encoded by COBRAProtein561.
- Fe2 + Protoporphyrin -> 2 H + Protoheme in the cytoplasm. Ferrochelatase (EC 4.99.1.1), encoded by COBRAProtein545.
- Adenosyl cobyrinate diamide + 4 ATP + 4 L_Glutamine + 4 H2O <-> Adenosyl-cobyric acid + 4 ADP + 4 L_Glutamate + 4 H + 4 Phosphate in the cytoplasm. Adenosyl cobinamide synthase (EC 6.3.5.10), encoded by COBRAProtein562.